Pathway figure: Recognition of Mycobacterium tuberculosis (Mtb) by Dectin-1
Paper: Dectin-1-Syk-CARD9 Signaling Pathway in TB Immunity. Matthew Wagener, et al. Front Immunol. 2018;9:225. PMC5816931, F2
Candidate Homo sapiens genes, from OCR of the figure and alias matching: CD4, SYK, CARD9, TNF, MALT1, BCL10, APC

Caption: Recognition of Mycobacterium tuberculosis (Mtb) by Dectin-1. An unknown Mtb ligand is recognized by Dectin-1, which is then tyrosine phosphorylated at its hemITAM residue by Src kinases (data not shown). This creates a docking site for spleen tyrosine kinase (Syk). Syk associates with a caspase recruitment domain family member 9 (CARD9)/B-cell lymphoma 10 (BCL-10)/mucosa-associated lymphoid tissue lymphoma translocation protein 1 (MALT1) protein complex, resulting in activation of the transcription factor nuclear factor κB (NF-κB). Pro-inflammatory cytokine production follows, which induce an adaptive T cell response. Dectin-1-dependent signaling can also occur in neutrophils, where they induce reactive oxygen species (ROS) production.
